EC 1.14.13.25: methane monooxygenase (soluble) (BRENDA) (part 6 of 6)

Kim, H.; An, S.; Park, Y.R.; Jang, H.; Yoo, H.; Park, S.H.; Lee, S.J.; Cho, U.S. MMOD-induced structural changes of hydroxylase in soluble methane monooxygenase (2019), Sci. Adv., 5, eaax0059 .
Organisms: Methylosinus sporium, Methylosinus sporium 5, Methylosinus sporium ATCC 35069
Natural substrates and products: methane + NADH + H+ + O2 -> methanol + NAD+ + H2O [Methylosinus sporium, Methylosinus sporium 5, Methylosinus sporium ATCC 35069]
Substrates and products: sMMO is known to oxidize a variety of hydrocarbons, including alkanes ranging from methane to octane. The presence of 1,6-hexanediol near the di-iron center can be explained by the opening of the cavity, mediated by the side-chain rearrangement of Leu110 and Phe188, both of which function together as a gate for substrate and product passage to the active site. While MMOB is known to connect cavities for substrate access, the MMOD-mediated cavity opening appears to be a consequence of MMOHbeta-NT dissociation and subsequent structural relaxation of MMOHalpha. Both substrate ingress and product egress may take place through the substrate access cavity and not through the pore located near the active site, at least for hydrocarbon chain substrates such as hexane [Methylosinus sporium, Methylosinus sporium 5, Methylosinus sporium ATCC 35069]
Cofactors: FAD [Methylosinus sporium]; NADH [Methylosinus sporium]
Metals and ions: Cu2+ (metal-binding titrations of MMOD and copper) [Methylosinus sporium]; Fe (structural comparison of the di-iron center of MMOH (PDB ID 1MHY), MMOH-MMOB (PDB ID 4GAM), and MMOH-MMOD. Conformational changes in the MMOH four-helix bundle (helices B, C, E, and F) upon MMOB and MMOD binding. Six residues that coordinate to the two iron atoms are distributed on to the different helices) [Methylosinus sporium]
Inhibitors (-): inhibitory role of subunit MMOD. MMOD binding leads to steric hindrance with the N-terminal region of MMOHbeta, which then triggers the detachment of MMOHbeta-NT from MMOHalpha [Methylosinus sporium]
KM: steady-state kinetics [Methylosinus sporium]
Function: structure comparisons of the enzymes from Methylosinus sporium strain 5 and Methylosinus trichosporium strain OB3b. MMOH-MMOD complex modeling, overview [Methylosinus sporium]; physiological function (soluble methane monooxygenase in methanotrophs converts methane to methanol under ambient conditions. The maximum catalytic activity of hydroxylase (MMOH) is achieved through the interplay of its regulatory protein (MMOB) and reductase. An additional auxiliary protein, MMOD, functions as an inhibitor for MMOH by competing with MMOB for MMOH association as well as by disrupting the active geometric form of the di-iron center. The expression level of MMOD is relatively low and it binds tightly with MMOH near the di-iron center. ApoMMOH (iron removed) in the presence of MMOD or MMOB demonstrates that both MMOD and MMOB block iron loading toward apoMMOH instead of promoting it. Both iron atoms show full occupancy at the di-iron center during structure refinement, indicating that there is no loss of iron upon MMOD association. One potential function is that MMOD acts as a protein chaperone to assist the protein folding of MMOH by protecting MMOH until MMOHbeta-NT latches on as the final step of the protein folding process, potential function of MMOD as a protein chaperone) [Methylosinus sporium]
pH optimum: 7.5 (assay at) [Methylosinus sporium]
Temperature optimum: 25 °C (assay at) [Methylosinus sporium]
Crystal structure: purified recombinant MMOH-MMOD complex, hanging drop vapor diffusion method, mixing of 10 mg/ml subunits protein solutions containing 30 mM HEPES, pH 7.5, 100 mM NaCl, and 1 mM TCEP in a 1:2 molar ratio, and mixing with the crystallization solution containing with a mixture of 10% w/v PEG 8000, 20% v/vethylene glycol, 0.02 M 1,6-hexanediol, 0.02 M 1-butanol, 0.02 M 1,2-propanediol, 0.02 M 2-propanol, 0.02 M 1,4-butanediol, 0.02 M 1,3-propanediol, 0.89 M 1,3-butanediol, and 0.1 M MES/imidazole buffer, pH 6.5, one week at room temperature, X-ray diffraction structure determination and analysis at 2.6 A resolution, molecular replacement using Methylosinus trichosporium strain OB3b MMOH as the search model (PDB ID 1MHY), and modeling [Methylosinus sporium]
Cloning: genes mmoB encoding MMOB and mmoC encoding MMOR, recombinant expression of subunits in Escherichia coli BL21(DE3), and gene mmoD encoding MMOD is recombinantly expressed as His-MBP-tagged protein in Escherichia coli strain Rosetta (DE3) [Methylosinus sporium]
Purification: native enzyme complex from cell culture by two different steps of anion exchange chromatography, recombinant subunits MMOB and MMOR from Escherichia coli strain BL21(DE3) by two different steps of anion exchange chromatography, and gel filtration, recombinant His-MBP-tagged MMOD from Escherichia coli strain Rosetta (DE3) by nickel and amylose affinity chromatography, the tag is cleaved off by tobacco etch virus protease followed by anion exchange chromatography and gel filtration [Methylosinus sporium]
Names used: sMMO [Methylosinus sporium]; soluble methane monooxygenase [Methylosinus sporium]